Regulon: RbsR regulon
Species: Bacillus halodurans C-125
Database: RegPrecise 3
Biological process: Ribose utilization
Effector: Ribose
Regulator family: LacI
Regulator locus tag: BH3727
Regulog: RbsR - Bacillales
Regulator type: Transcription factor
Regulation mode: repressor
Size: 6 genes in 1 operons
Method: comparative genomics reconstruction; positions are relative to the first gene's start codon

Regulated operons:
- rbsR-rbsK-rbsD-rbsA-rbsC-rbsB. Site: ATCTGTAACCGGTTACACAT at -35 (score 6.7). Genes: rbsR (BH3727): Transcriptional repressor of ribose utilization, LacI family; rbsK (BH3728): Ribokinase (EC 2.7.1.15); rbsD (BH3729): D-ribose pyranase (D-ribose mutarotase) (EC 5.5.1.n1); rbsA (BH3730): Ribose ABC transport system, ATP-binding protein RbsA (TC 3.A.1.2.1); rbsC (BH3731): Ribose ABC transport system, permease protein RbsC (TC 3.A.1.2.1); rbsB (BH3732): Ribose ABC transport system, periplasmic ribose-binding protein RbsB (TC 3.A.1.2.1).
